SLC6A9
Organism: Homo sapiens
Protein name: Sodium- and chloride-dependent glycine transporter 1

Ligands in cell-cell communication lists:
Glycine: listed by MEBOCOST, MetaLinksDB; metabolite transporter; metabolite activation
Allylestrenol: listed by MetaLinksDB; metabolite inhibition; score 800
Gly (made or released through uptake): listed by NeuronChatDB; Neurotransmitter